Ortholog: arylacetamide deacetylase-like 2
KEGG ortholog K14350
Symbol: AADACL2
EC: 3.1.1.-

Functional classification
- KEGG Orthology (KO) > Not Included in Pathway or Brite > Unclassified: metabolism > Enzymes with EC numbers

Genes in model organisms
- Homo sapiens (human): AADACL2
- Mus musculus (house mouse): Aadacl2fm2, Gm5709, Aadacl2, Aadacl2fm3, Gm16527
- Rattus norvegicus (rat): Aadacl2fm3l1, Aadacl2l, Aadacl2fm3, Aadacl2, Aadacl2fm2, Aadacl2fm2l1
